Possible Homo sapiens genes, matched automatically to the figure's text: SHH, GSK3B, SUFU, GLI2, GLI3, GLI1
Possible Mus musculus genes, matched automatically to the figure's text: Shh, Gsk3b, Sufu, Gli2, Gli3, Gli1

Caption: . Hedgehog signaling pathway.
Paper: Bladder cancer stem cells: clonal origin and therapeutic perspectives. Yi Li, et al. Oncotarget. 2017 Sep 12;8(39):66668-66679. PMC5630446, F2
Pathway figure: Bladder cancer stem cells: clonal origin and therapeutic perspectives
